CACNA1B (calcium voltage-gated channel subunit alpha1 B)
Oryctolagus cuniculus, PhosphoSitePlus regulatory sites

Protein type: Channel, calcium; Membrane protein, integral; Membrane protein, multi-pass
UniProt: Q05152

Modified sites with a known effect (1):
- S447 phosphorylation: TGLCAPGsPFARASL | function: activity, induced | PMID 16406008
